Reaction: 4,21-Dehydrogeissoschizine = 4,21-Dehydrocorynantheine aldehyde
Mass and charge balanced.
Compounds:
- 4,21-Dehydrogeissoschizine (MNXM1368749; seedM:cpd02308), C21H23N2O3, charge 1, SMILES C/C=C1/C=[N+]2CCC3=C(NC4=CC=CC=C43)[C@@H]2C[C@@H]1C(C=O)C(=O)OC
- 4,21-Dehydrocorynantheine aldehyde (MNXM1370790; seedM:cpd08490), C21H23N2O3, charge 1, SMILES C=C[C@H]1C=[N+]2CCC3=C(NC4=CC=CC=C43)[C@@H]2C[C@@H]1C(C=O)C(=O)OC

The same reaction in each source database:
- ModelSEED: 4,21-Dehydrocorynantheine aldehyde = 4,21-Dehydrogeissoschizine

Names: R05824

Source identifiers: ModelSEED rxn04057
MetaNetX MNXR195884
